Organism: Yersinia pestis (strain Pestoides F)

Member: Anhydro-N-acetylmuramic acid kinase, gene anmK (YPDSF_0774), UniProt A4TIR8, EC 2.7.1.170
  1,6-anhydro-N-acetyl-beta-muramate + ATP + H2O = N-acetyl-D-muramate 6-phosphate + ADP + H(+) [RHEA:24952]
  Evidence for the pathway: by sequence model
Member: N-acetylmuramic acid 6-phosphate etherase, gene murQ (YPDSF_2268), UniProt A4TMY1, EC 4.2.1.126
  N-acetyl-D-muramate 6-phosphate + H2O = N-acetyl-D-glucosamine 6-phosphate + (R)-lactate [RHEA:26410]
  Evidence for the pathway: by sequence model

Pathway: peptidoglycan recycling (cell wall biogenesis) in Yersinia pestis (strain Pestoides F).
